OptFlux repository model iCyp752: Exchange and demand reactions
Organism: an organism that the file does not name
56 reactions.

Boundary reactions, extracellular, both ways: CO2; H+; H2O; H2CO3; Mg; NH3; Photosystem 1 photon; Photosystem 2 photon; Phosphate; Sulfate; Na+; Nitrate; Ca2+; Co2+; Cu2+; Fe2+; fe3; K+; Mn2+; Molybdate; Ni2+; Zn2+.
Boundary reactions, extracellular, leaves the system: CO; O2; D-Glucose; Formate; N-Acetyl-D-mannosamine; D-Alanine; S-Adenosyl-L-methionine; Arsenite; L-Asparagine; L-Aspartate; Ethanol; Galactose; D-Glutamate; Glycine; Glycerol; Glycolate; H2; H2S; L-Isoleucine; L-Alanine; L-Glutamate; L-Glutamine; L-Leucine; L-Proline; D-Lactate; L-Lactate; D-Methionine; L-Methionine; N2; Nitrite; L-Valine; tungstate; Thyminose.
Boundary reactions, cytosol, leaves the system: Glycogen.